Text mining of the figure suggests these Homo sapiens genes: FAS

Caption: Major metabolic pathway along with their inhibitors. 2DG (2-deoxy-D-glucose) blocks glycolysis. L-DON (6-diazo-5-oxo-L-norleucine) blocks glutaminolysis by acting on glutamate. Etomoxir blocks FAO (fatty acid oxidation) by its inhibitor action on CPT1a (carnitine palmitoyltransferase), C75 (fatty acid synthase inhibitor) blocks fatty acid synthesis (FAS) by inhibiting a fatty acid synthase enzyme. OAA, oxaloacetic acid; alpha KG, alpha-ketoglutarate; G-6-P, glucose 6-phosphate; TCA, tricarboxylic acid cycle.
Paper: Virus Infections and Host Metabolism—Can We Manage the Interactions?. Deepak Sumbria, et al. Front Immunol. 2020;11:594963. PMC7887310, F2
Pathway figure: Major metabolic pathway along with their inhibitors
